BioModels BIOMD0000000035: Vilar2002_Oscillator

Organism: cellular organisms
Publication: PMID 11972055
Annotated as: GO:0042752

Minimal Model for Circadian Oscillations
Citation
Vilar JMG, Kueh HY, Barkai N, Leibler S, (2002) . Mechanisms of noise resistance in genetic oscillators, PNAS, 99(9):5988-5992. http://www.pnas.org/cgi/content/abstract/ 99/9/5988
Description
A minimal model of genomically based oscillation, based on two mutually interacting genes, an activator and a repressor. Postive feedback is provided by the activator protein, which binds to the promotors of both the activator and the repressor genes. Negative feedback is provided by the repressor protein which binds to the activator protein.
Rate constant Reaction
alphaA = 50 DA -> DA + MA
alphaAp = 500 DAp -> DAp + MA
alphaR = 0.01 DR -> DR + MR
alphaRp = 50 DRp -> DRp + MR
betaA = 50 MA -> A + MA
betaR = 5 MR -> MR + R
gammaA = 1 A + DA -> DAp
gammaC = 2 A + R -> C
gammaR = 1 A + DR -> DRp
deltaA = 1 A -> EmptySet
deltaA = 1 C -> R
deltaMA = 10 MA -> EmptySet
deltaMR = 0.5 MR -> EmptySet
deltaR = 0.2 R -> EmptySet
thetaA = 50 DAp -> A + DA
thetaR = 100 DRp -> A + DR
Variable IC ODE
A 0 A'[t] == -(deltaA*A[t]) - gammaA*A[t]*DA[t] + thetaA*DAp[ t] - gammaR*A[t]*DR[t] + thetaR*DRp[t] + betaA*MA[t] - gammaC*A[t]*R[t]
C 0 C'[t] == -(deltaA*C[t]) + gammaC*A[t]*R[t]
DA 1 DA'[t] == -(gammaA*A[t]*DA[t]) + thetaA*DAp[t]
DAp 0 DAp'[t] == gammaA*A[t]*DA[t] - thetaA*DAp[t]
DR 1 DR'[t] == -(gammaR*A[t]*DR[t]) + thetaR*DRp[t]
DRp 0 DRp'[t] == gammaR*A[t]*DR[t] - thetaR*DRp[t]
MA 0 MA'[t] == alphaA*DA[t] + alphaAp*DAp[t] - deltaMA*MA[t]
MR 0 MR'[t] == alphaR*DR[t] + alphaRp*DRp[t] - deltaMR*MR[t]
R 0 R'[t] == deltaA*C[t] + betaR*MR[t] - deltaR*R[t] - gammaC*A[t]*R[t]
Generated by Cellerator Version 1.0 update 2.1127 using Mathematica 4.2 for Mac OS X (June 4, 2002), November 27, 2002 12:17:46, using (PowerMac,PowerPC, Mac OS X,MacOSX,Darwin)
author=B.E.Shapiro


Species
- EmptySet: initial 0; fixed
- A: initial 0; CHEBI:36080
- C: initial 0; CHEBI:36080
- DA: initial 1
- DAp: initial 0
- DR: initial 1
- DRp: initial 0
- MA: initial 0; CHEBI:33699
- MR: initial 0; CHEBI:33699
- R: initial 0; CHEBI:36080

Reactions
1. Reaction1: A + R => C
   rate = A * R * gammaC
   with gammaC = 2
   GO:0006461
2. Reaction2: A => EmptySet
   rate = A * deltaA
   with deltaA = 1
   GO:0030163
3. Reaction3: C => R
   rate = C * deltaA
   with deltaA = 1
   GO:0030163
4. Reaction4: R => EmptySet
   rate = R * deltaR
   with deltaR = 0.2
   GO:0030163
5. Reaction5: A + DA => DAp
   rate = A * DA * gammaA
   with gammaA = 1
   GO:0016563
6. Reaction6: DAp => A + DA
   rate = DAp * thetaA
   with thetaA = 50
   GO:0032986
7. Reaction7: DA => DA + MA
   rate = DA * alphaA
   with alphaA = 50
   GO:0006351
8. Reaction8: DAp => DAp + MA
   rate = DAp * alphaAp
   with alphaAp = 500
   GO:0006351
9. Reaction9: MA => EmptySet
   rate = MA * deltaMA
   with deltaMA = 10
   GO:0006402
10. Reaction10: MA => A + MA
   rate = MA * betaA
   with betaA = 50
   GO:0006412
11. Reaction11: A + DR => DRp
   rate = A * DR * gammaR
   with gammaR = 1
   GO:0016563, GO:0010843
12. Reaction12: DRp => A + DR
   rate = DRp * thetaR
   with thetaR = 100
   GO:0032986
13. Reaction13: DR => DR + MR
   rate = DR * alphaR
   with alphaR = 0.01
   GO:0006351
14. Reaction14: DRp => DRp + MR
   rate = DRp * alphaRp
   with alphaRp = 50
   GO:0006351
15. Reaction15: MR => EmptySet
   rate = MR * deltaMR
   with deltaMR = 0.5
   GO:0006402
16. Reaction16: MR => MR + R
   rate = MR * betaR
   with betaR = 5
   GO:0006412